Reaction: Taurocholate <-> Taurocholate (SABIO-RK)

Bos taurus: enzyme. Source: Demonstration of bile acid transport across the mammalian peroxisomal membrane (PMID 17416343).
  Taurocholate => Taurocholate; tissue kidney; inhibited by Glycocholate; pH 8, 35 °C; IC50(Glycocholate) 0.0059 M, Km(Taurocholate) 0.0031 M
Homo sapiens: enzyme, ABCA8 (O94911). Source: Functional analysis of ABCA8, a new drug transporter (PMID 12379217).
  Taurocholate => Taurocholate; rate law Michaelis-Menten; recombinant; Km(Taurocholate) 1.03e-05 M, Vmax 3.056e-18 mol/s
Oncorhynchus mykiss: enzyme, A0A089G2A6. Source: Molecular cloning and functional characterization of a rainbow trout liver Oatp (PMID 25218291).
  Taurocholate => Taurocholate; tissue liver; rate law Michaelis-Menten; recombinant; pH 7.4, 37 °C; concentration(Taurocholate) 1e-07 to 0.0003 M, Km(Taurocholate) 0.000103 ± 2.6e-05 M
Rattus norvegicus: enzyme. Source: ATP-dependent bile-salt transport in canalicular rat liver plasma-membrane vesicles (PMID 1599411).
  Taurocholate => Taurocholate; tissue liver; cofactor ATP; rate law Michaelis-Menten; pH 7.4, 37 °C; concentration(Taurocholate) 1e-06 to 6e-05 M, Km(Taurocholate) 2.1e-06 M, concentration(ATP) 0.005 M, Vmax 1.207e-08 mol s^-1 g^-1
Rattus norvegicus: enzyme. Source: Alterations of bile acid and bumetanide uptake during culturing of rat hepatocytes (PMID 1692184).
  Taurocholate => Taurocholate; tissue hepatocyte; rate law Michaelis-Menten; pH 7.4, 37 °C; concentration(Taurocholate) 3.5e-05 M, Vmax 3.333e-08 mol s^-1 g^-1, Km(Taurocholate) 3e-05 M
Rattus norvegicus: enzyme, Slco1a1 (P46720). Source: Identification of glutathione as a driving force and leukotriene C4 as a substrate for oatp1, the hepatic sinusoidal organic solute transporter (PMID 9632674).
  Taurocholate => Taurocholate; tissue liver; rate law Michaelis-Menten; recombinant; pH 7.5, 25 °C; Km(Taurocholate) 3.8e-05 ± 8e-06 M, Vmax 9.722e-16 ± 1.111e-16 mol/s, concentration(Taurocholate) 1e-05 to 7e-05 M
  Taurocholate => Taurocholate; tissue liver; inhibited by S-(2,4-Dinitrophenyl)glutathione; rate law Michaelis-Menten; recombinant; pH 7.5, 25 °C; concentration(S-(2,4-Dinitrophenyl)glutathione) 0.0001 M, Vmax 1.306e-15 ± 4.167e-16 mol/s, concentration(Taurocholate) 1e-05 to 7e-05 M, Km(Taurocholate) 8.8e-05 ± 1.8e-05 M